AKR1C2 (Homo sapiens): relations recorded in Comparative Toxicogenomics Database
Gene-to-gene relations here were derived automatically, often by joining two papers through a shared chemical. They need not mean that one gene acts on the other.

AKR1C2 catalyses a step that follows the step catalysed by ADCYAP1 [PMID 11158055, 19926922]; ADCYAP1R1 [PMID 11158055, 19926922]; ADIPOQ [PMID 11158055, 19081562]; AKR1C3 [PMID 8573067, 11158055, 11995921, 12604236, 14672942, 17170221 and 3 more]; AKR1C4 [PMID 11158055, 21570127]; AKR1D1 [PMID 7508385, 11158055, 11995921, 12543708, 12604236, 18624455]; BMP2 [PMID 11158055, 20639315, 23313114]; CGA [PMID 11158055, 20926582]; CGB3 [PMID 11158055, 16085667, 18191855, 18832102, 19368227, 19541795 and 12 more]; CGB5 [PMID 11158055, 16085667, 18191855, 18832102, 19368227, 19541795 and 12 more]; CGB8 [PMID 11158055, 16085667, 18191855, 18832102, 19368227, 19541795 and 12 more]; CRH [PMID 11158055, 17170093]; CX3CL1 [PMID 11158055, 18292196]; CYP11A1 [PMID 11158055, 11502818, 15819722]; CYP1A1 [PMID 19879933, 21910479]; CYP1B1 [PMID 19879933, 21910479]; CYP3A4 [PMID 2509067, 21910479]; F2 [PMID 11158055, 22207716]; F2R [PMID 11158055, 22207716]; F2RL3 [PMID 11158055, 22207716]; FGF9 [PMID 11158055, 22798350, 22872763]; FSHB [PMID 11158055, 17099214, 17656051, 18325989, 18511507, 18535249 and 13 more]; GNRH1 [PMID 11158055, 19261682]; GSTA1 [PMID 11158055, 23650189]; GSTA3 [PMID 11158055, 18426392, 23650189].
AKR1C2 catalyses a step that follows the step catalysed by HSD3B1 [PMID 11158055, 16054388]; IGF1 [PMID 11158055, 17656051, 19081562, 21239528, 21315524, 21885231 and 3 more]; IL10 [PMID 8573067, 12548226]; IL1A [PMID 8573067, 21513769]; IL1B [PMID 8573067, 12548226]; LEP [PMID 11158055, 19849856]; LEPR [PMID 11158055, 19849856]; LHB [PMID 11158055, 16740971, 17154301, 19617652, 19926922, 21220312 and 7 more]; NAMPT [PMID 11158055, 23315983]; NOG [PMID 11158055, 20639315]; NR5A1 [PMID 11158055, 20045459]; PAEP [PMID 11158055, 15852231]; PAPPA [PMID 11158055, 20130263]; POMC [PMID 11158055, 19489000, 21332028]; PRL [PMID 11158055, 12650681]; RAD50 [PMID 11158055, 21520325]; SMAD2 [PMID 11158055]; SMAD3 [PMID 11158055]; SRD5A1 [PMID 2339109, 7382504, 11514561, 11995921, 12416991, 12604236 and 3 more]; TGFB1 [PMID 11158055, 18511507]; TNF [PMID 1993070, 8573067, 11158055, 16891052, 19092986]; TP53 [PMID 21910479, 29471073]; VIP [PMID 11158055, 19926922].
AKR1C2 changes the state of CXCL8 [PMID 19879285, 30406992]; ESR1 [PMID 11158055, 17003281, 17170221]; ESR2 [PMID 11158055, 17003281, 17170221]; HSD11B1 [PMID 11158055, 17170221, 25526675]; HSD17B10 [PMID 11158055, 17170221, 25526675].
AKR1C2 controls consumption of 17beta-hydroxy-5alpha-androstan-3-one [PMID 11158055, 11514561, 14672942, 17170221, 22245609]; 3-Nitrobenzanthrone [PMID 30406992]; 3alpha-hydroxy-5beta-pregnan-20-one [PMID 11995921, 12604236]; 4-(N-nitrosomethylamino)-1-(3-pyridyl)butan-1-one [PMID 11306090]; 5-alpha-THDOC [PMID 12604236]; 5alpha-pregnane-3,20-dione [PMID 7382504, 11995921, 12416991, 12604236, 12943710]; 9,10-phenanthroquinone [PMID 17950253, 21851338, 21910479, 23261716]; Benzo[a]pyrene-7,8-diol [PMID 21910479]; Clofop [PMID 27599626]; benzo[a]pyrene-7,8-dione [PMID 21910479]; cyclopentanol [PMID 23261716]; cyclopentanone [PMID 23261716]; hydroxy steroid [PMID 14672942]; naphthalenes [PMID 21910479]; oxcarbazepine [PMID 25063510]; progesterone [PMID 11158055, 22245609, 25463305]; progestin [PMID 22245609]; prostaglandin F2alpha [PMID 8573067].
AKR1C2 controls production of (20S)-20-hydroxypregn-4-en-3-one [PMID 11158055]; androstane-3,17-diol [PMID 11158055, 17170221]; hydroxy steroid [PMID 14672942].
AKR1C2 has its expression controlled by NFE2L2 [PMID 26244607]; NOG [PMID 27188386]; PPARG [PMID 16197558].
AKR1C2 has its state changed by ABCB1 [PMID 25728017, 28903495]; ABCC1 [PMID 12018890, 23052202, 26598702]; ALAD [PMID 16341691, 19515364, 20510440, 28903495, 30025905, 30081045]; ALDH2 [PMID 28212632, 28903495]; AQP9 [PMID 15336539, 16968895, 19100828, 23563754, 25953102, 26598702]; BACH1 [PMID 28903495, 36096218]; CSF3 [PMID 22940758, 26598702]; FLOT1 [PMID 22669515, 25895662]; FLOT2 [PMID 22669515, 25895662]; GCLM [PMID 25728017, 28903495]; GSTT1 [PMID 25728017, 28903495]; HECTD4 [PMID 28212632, 28903495]; HSD11B1 [PMID 8486699, 21453287]; MT2A [PMID 22005883, 28903495]; MYL2 [PMID 28212632, 28903495]; SLC11A2 [PMID 25483413, 28903495]; SLC2A1 [PMID 17064664, 26598702]; SLC4A7 [PMID 17687451, 28903495]; SLCO1B1 [PMID 8486699, 8573067, 16534140, 22022402]; SLCO1B3 [PMID 8486699, 8573067, 16534140]; STIM1 [PMID 24953315, 28903495]; SULT2A1 [PMID 8486699, 8573067]; TRPC1 [PMID 24953315, 28903495]; VDR [PMID 19515364, 20692022, 23433214, 28903495].
AKR1C2 is affected by (-)-epigallocatechin 3-gallate [PMID 32512070]; 1,1,1-Trichloro-2-(o-chlorophenyl)-2-(p-chlorophenyl)ethane [PMID 18204070]; 1,10-phenanthroline [PMID 12604236]; 1,3-benzothiazole-2-thiol [PMID 20491607, 20713136, 21195160]; 1,4-benzoquinone [PMID 20491607]; 1,4-phenylenediamine [PMID 20491607, 21195160, 25724174]; 1-chloro-2,4-dinitrobenzene [PMID 20491607, 20713136, 21195160]; 1-phenyl-1,2-propanedione [PMID 20491607]; 17beta-estradiol [PMID 19619570]; 18alpha-glycyrrhetinic acid [PMID 12604236]; 2,2',4,4'-Tetrabromodiphenyl ether [PMID 25305463]; 2,3,7,8-tetrachlorodibenzodioxine [PMID 19619570]; 2,4,6-trinitrobenzenesulfonic acid [PMID 25724174]; 2-(chloromethyl)pyridine [PMID 26198647]; 2-aminophenol [PMID 20491607]; 2-hexenal [PMID 20491607]; 2-hydroxyethyl methacrylate [PMID 30497689]; 2-palmitoylglycerol [PMID 37199045]; 3,3',5-triiodo-L-thyronine [PMID 15507505]; 3,4-dichloroaniline [PMID 24172598]; 4,4'-sulfonyldiphenol [PMID 34186270]; 4-(ethoxymethylene)-2-phenyloxazol-5-one [PMID 21195160]; 4-hydroxybenzoic acid [PMID 27163852]; 4-methylaminophenol [PMID 20491607, 21195160]; 4-nitro-1,2-phenylenediamine [PMID 26198647].
AKR1C2 is affected by 4-nitrobenzyl bromide [PMID 21195160, 25724174]; Arsenic [PMID 32525701, 36861143]; Arsenic Trioxide [PMID 21461292, 26598702, 26705709]; Bisphenol B [PMID 34186270]; Copper [PMID 20971185]; Ethyl acrylate [PMID 26198647]; Gold [PMID 29705079]; L-ascorbic acid [PMID 26198647]; Medazepam [PMID 11995921, 12604236]; NADP [PMID 14672942, 23261716]; Paraoxon-methyl [PMID 19800895]; Phenyl glycidyl ether [PMID 21751775]; Silver [PMID 28959546]; Vitamin E [PMID 19244175]; acetylsalicylic acid [PMID 19010312]; adefovir pivoxil [PMID 25596134]; aflatoxin B1 [PMID 27153756]; ampicillin [PMID 21632981]; avobenzone [PMID 31016361]; azathioprine [PMID 22623647, 26198647]; benzbromarone [PMID 12604236]; benzo[a]pyrene [PMID 15735009, 16545412, 17612574, 19800895, 20106945, 21632981 and 2 more]; benzo[a]pyrene diol epoxide I [PMID 19150397]; benzyl cinnamate [PMID 20491607]; bis(2-ethylhexyl) phthalate [PMID 28412506].
AKR1C2 is affected by bisphenol A [PMID 30903817, 31601247]; bisphenol F [PMID 34186270]; bortezomib [PMID 21215737]; cadmium atom [PMID 21120746, 21172416, 29741670]; cadmium dichloride [PMID 23828170, 25596134]; cadmium sulfate [PMID 18654764]; celastrol [PMID 17010675]; chenodeoxycholic acid [PMID 8573067]; chlorambucil [PMID 26198647]; chloroacetaldehyde [PMID 25596134]; chloromethylisothiazolinone [PMID 21195160]; chloropicrin [PMID 26352163, 28476498]; cidofovir anhydrous [PMID 25596134]; ciglitazone [PMID 16197558]; cinnamaldehyde [PMID 21195160, 25724174, 26244607]; cinnamyl alcohol [PMID 21195160]; cisplatin [PMID 25596134, 26198647, 27392435]; citral [PMID 20491607, 21195160]; clodronic acid [PMID 25596134]; cloxazolam [PMID 12604236]; cobalt dichloride [PMID 18654764]; coniferyl aldehyde [PMID 26275128]; crocidolite asbestos [PMID 18687144]; cyclosporin A [PMID 22147139, 25562108, 25596134]; diazepam [PMID 11995921, 12604236].
AKR1C2 is affected by dibenzo[a,l]pyrene [PMID 17612574]; dienogest [PMID 23183084]; diethyl maleate [PMID 20491607]; diethyl sulfate [PMID 20491607]; dioxygen [PMID 25596134]; dipotassium bis[mu-tartrato(4-)]diantimonate(2-) trihydrate [PMID 28713220]; diquat [PMID 21172416]; diuron [PMID 24172598]; dorsomorphin [PMID 27188386]; doxorubicin [PMID 29803840]; dutasteride [PMID 16806904]; dydrogesterone [PMID 22245609, 23183084]; entinostat [PMID 27188386]; estazolam [PMID 11995921]; ethyl methanesulfonate [PMID 23649840]; ethylene glycol dimethacrylate [PMID 21195160]; ethylparaben [PMID 37690743]; eugenol [PMID 26198647]; farnesal [PMID 20491607]; fenamic acid [PMID 19010312]; fenofibrate [PMID 25596134]; flufenamic acid [PMID 8573067, 12604236, 14672942]; flunitrazepam [PMID 11995921]; fluorescein 5-isothiocyanate [PMID 20491607]; flurbiprofen [PMID 19010312].
AKR1C2 is affected by formaldehyde [PMID 20491607, 20655997]; gedunin [PMID 17010675]; glipizide [PMID 26362498]; glyburide [PMID 26362498]; glyoxal [PMID 21195160, 25724174]; hexestrol [PMID 8573067, 12604236]; hydralazine [PMID 17183730]; hydrogen peroxide [PMID 12414654, 23410634]; ibuprofen [PMID 8573067, 19010312]; ifosfamide [PMID 25596134]; imidurea [PMID 21195160]; indometacin [PMID 8573067, 12604236, 19010312]; isoeugenol [PMID 20491607, 21195160]; ivermectin [PMID 32959892]; lead diacetate [PMID 22839698]; lead(0) [PMID 28903495]; lead(II) chloride [PMID 18654764]; linalool [PMID 20491607]; lithocholic acid [PMID 8573067, 12604236]; malathion [PMID 16079077]; meclofenamic acid [PMID 19010312, 26362498, 27163852, 37666442]; medroxyprogesterone acetate [PMID 12604236, 22245609]; mefenamic acid [PMID 19010312]; menadione [PMID 12414654, 23410634]; mercury dibromide [PMID 26272509, 27188386].
AKR1C2 is affected by methyl methanesulfonate [PMID 23649840]; methyl non-2-ynoate [PMID 20491607]; methylarsonous acid [PMID 24625837]; methylmercury chloride [PMID 28001369]; n-propyl gallate [PMID 20491607]; naproxen [PMID 19010312]; nitrazepam [PMID 11995921]; ochratoxin A [PMID 19287073, 30449730, 32905824]; octadecanoic acid [PMID 32347412]; octyl gallate [PMID 27163852]; p-chloromercuribenzoic acid [PMID 26272509, 27188386]; para-Cresidine [PMID 26198647]; paracetamol [PMID 29067470]; parathion-methyl [PMID 19800895]; phenethyl caffeate [PMID 27163852]; phenobarbital [PMID 35881160]; phenolphthalein [PMID 12604236]; phenylacetaldehyde [PMID 20491607]; phenylmercury acetate [PMID 26272509, 27188386]; phorbol 13-acetate 12-myristate [PMID 26198647]; quercetin [PMID 21632981]; quinolin-8-ol [PMID 21632981, 26198647]; reactive oxygen species [PMID 19320734]; ruthenium molecular entity [PMID 25446855]; salicylic acid [PMID 19010312, 20491607].
AKR1C2 is affected by silicon dioxide [PMID 25895662]; sodium arsenite [PMID 19696165, 20886546, 25493608, 28595984, 34032870]; sodium dodecyl sulfate [PMID 20491607]; sulforaphane [PMID 24383545, 31746589]; sulindac [PMID 19010312]; tert-butyl hydroperoxide [PMID 12414654, 15336504, 23410634]; testosterone [PMID 33359661]; testosterone enanthate [PMID 17440010]; thiram [PMID 21195160]; titanium dioxide [PMID 21439344]; trichostatin A [PMID 24935251, 26272509, 27188386]; tris(2-butoxyethyl) phosphate [PMID 29024780]; urethane [PMID 28818685]; ursodeoxycholic acid [PMID 8573067, 12604236, 23261716]; valproic acid [PMID 17183730, 23179753, 24383497, 24935251, 25979313, 26272509 and 3 more]; vanillin [PMID 20491607]; vorinostat [PMID 26272509, 27188386]; zinc sulfate [PMID 16330358]; zoledronic acid [PMID 25596134]; zomepirac [PMID 19010312].